Glycogen biosynthesis in Bordetella bronchiseptica (strain ATCC BAA-588 / NCTC 13252 / RB50) (Alcaligenes bronchisepticus)

Class: Glycan biosynthesis

Member: Glycogen synthase, gene glgA (BB2861), UniProt Q7WIJ0, EC 2.4.1.21
  [(1->4)-alpha-D-glucosyl](n) + ADP-alpha-D-glucose = [(1->4)-alpha-D-glucosyl](n+1) + ADP + H(+) [RHEA:18189]
  Function: Synthesizes alpha-1,4-glucan chains using ADP-glucose.
  Evidence for the pathway: by sequence model
Member: 1,4-alpha-glucan branching enzyme GlgB, gene glgB (BB2864), UniProt Q7WII7, EC 2.4.1.18
  Transfers a segment of a (1->4)-alpha-D-glucan chain to a primary hydroxy group in a similar glucan chain.
  Evidence for the pathway: by sequence model
